(Gal)1 (GlcNAc)3 (Man)3 (Neu5Ac)1 (Asn)1
KEGG glycan G10740

[Properties]
  Mass: 1549.4 (Asn)
  Composition: (Gal)1 (GlcNAc)3 (Man)3 (Neu5Ac)1 (Asn)1

[Cross-references]
  CCSD
  GlyTouCan: G06209KS
  JCGGDB: JCGG-STR011996

[References]
  Dell A et al. Structural analysis of the oligosaccharides derived from glycodelin, a human glycoprotein with potent immunosuppressive and contraceptive activities. J Biol Chem 270:24116-26 (1995) PMID:7592613
